A drug

Properties:
- Formula: C31H45N3O8. HCl
- Exact mass: 623.2973
- Mol weight: 624.1652

Efficacy:
- Antineoplastic, Hsp 90 inhibitor

Targets:
- HSP90

Pathways of the targets:
- PI3K-Akt signaling pathway (hsa04151)
- Estrogen signaling pathway (hsa04915)

This drug is Retaspimycin hydrochloride (USAN).
KEGG drug D09376

Classification:
- Target-based classification of drugs > Not elsewhere classified > Signaling molecules > Chaperone and folding catalyst > HSP90

Comment:
- Geldanamycin derivative
- Chemical structure group: DG01880

Cross-references:
- PubChem: 96026056
- ChEBI: 71956
- LigandBox: D09376
